MNXR135069: S-Adenosyl-L-methionine:tRNA

Reaction: S-adenosyl-L-homocysteine (MNXM1102167) + tRNA containing 5-methylaminomethyl-2-thiouridylate (MNXM1104922) = S-adenosyl-L-methionine (MNXM1363767) + tRNA (MNXM91319)
Not balanced or not checked.
Compounds:
- S-adenosyl-L-homocysteine (MNXM1102167; chebi:57856), C14H20N6O5S, charge 0, SMILES NC1=NC=NC2=C1N=CN2[C@@H]1O[C@H](CSCC[C@H]([NH3+])C(=O)[O-])[C@@H](O)[C@H]1O
- tRNA containing 5-methylaminomethyl-2-thiouridylate (MNXM1104922; seedM:cpd12598)
- S-adenosyl-L-methionine (MNXM1363767; chebi:59789), C15H23N6O5S, charge 1, SMILES C[S+](CC[C@H]([NH3+])C(=O)[O-])C[C@H]1O[C@@H](N2C=NC3=C2N=CN=C3N)[C@H](O)[C@@H]1O
- tRNA (MNXM91319; keggC:C00066), C15H25O16P2*3, charge 0, SMILES [*][C@@H]1O[C@H](COP(=O)(O)O[C@H]2[C@@H](O)[C@H]([*])O[C@@H]2COP(=O)(O)O[C@H]2[C@@H](O)[C@H]([*])O[C@@H]2CO)[C@@H](O)[C@H]1O
EC numbers: 2.1.1.61 (tRNA 5-(aminomethyl)-2-thiouridylate-methyltransferase)

The same reaction in each source database:
- ModelSEED rxn05868 (S-Adenosyl-L-methionine:tRNA; (5-methylaminomethyl-2-thiouridylate)-methyltransferase): S-Adenosyl-L-methionine + tRNA = S-Adenosyl-homocysteine + tRNA containing 5-methylaminomethyl-2-thiouridylate
